Participants:
- (2E,4Z,7Z,10Z,13Z)-hexadecapentaenoyl-CoA [(2E,4Z,7Z,10Z,13Z)-hexadecapentaenoyl-CoA(4−)]: CHEBI:233790; formula C37H52N7O17P3S, charge -4; SMILES CC/C=C\C/C=C\C/C=C\C/C=C\C=C\C(=O)SCCNC(=O)CCNC(=O)[C@H](O)C(C)(C)COP(=O)([O-])OP(=O)([O-])OC[C@H]1O[C@@H](n2cnc3c(N)ncnc32)[C@H](O)[C@@H]1OP(=O)([O-])[O-]
- NADPH [NADPH(4−)]: CHEBI:57783; formula C21H26N7O17P3, charge -4; SMILES NC(=O)C1=CN([C@@H]2O[C@H](COP(=O)([O-])OP(=O)([O-])OC[C@H]3O[C@@H](n4cnc5c(N)ncnc54)[C@H](OP(=O)([O-])[O-])[C@@H]3O)[C@@H](O)[C@H]2O)C=CC1
- H(+) [hydron]: CHEBI:15378; formula H, charge 1; SMILES [H+]
- (3E,7Z,10Z,13Z)-hexadecatetraenoyl-CoA [(3E,7Z,10Z,13Z)-hexadecatetraenoyl-CoA(4−)]: CHEBI:233791; formula C37H54N7O17P3S, charge -4; SMILES CC/C=C\C/C=C\C/C=C\CC/C=C/CC(=O)SCCNC(=O)CCNC(=O)[C@H](O)C(C)(C)COP(=O)([O-])OP(=O)([O-])OC[C@H]1O[C@@H](n2cnc3c(N)ncnc32)[C@H](O)[C@@H]1OP(=O)([O-])[O-]
- NADP(+) [NADP(3−)]: CHEBI:58349; formula C21H25N7O17P3, charge -3; SMILES NC(=O)c1ccc[n+]([C@@H]2O[C@H](COP(=O)([O-])OP(=O)([O-])OC[C@H]3O[C@@H](n4cnc5c(N)ncnc54)[C@H](OP(=O)([O-])[O-])[C@@H]3O)[C@@H](O)[C@H]2O)c1
Reaction SMILES (left to right): CC/C=C\C/C=C\C/C=C\C/C=C\C=C\C(=O)SCCNC(=O)CCNC(=O)[C@H](O)C(C)(C)COP(=O)([O-])OP(=O)([O-])OC[C@H]1O[C@@H](N2C=NC3=C2N=CN=C3N)[C@H](O)[C@@H]1OP(=O)([O-])[O-].NC(=O)C1=CN([C@@H]2O[C@H](COP(=O)([O-])OP(=O)([O-])OC[C@H]3O[C@@H](N4C=NC5=C4N=CN=C5N)[C@H](OP(=O)([O-])[O-])[C@@H]3O)[C@@H](O)[C@H]2O)C=CC1.[H+]>>CC/C=C\C/C=C\C/C=C\CC/C=C/CC(=O)SCCNC(=O)CCNC(=O)[C@H](O)C(C)(C)COP(=O)([O-])OP(=O)([O-])OC[C@H]1O[C@@H](N2C=NC3=C2N=CN=C3N)[C@H](O)[C@@H]1OP(=O)([O-])[O-].NC(=O)C1=CC=C[N+]([C@@H]2O[C@H](COP(=O)([O-])OP(=O)([O-])OC[C@H]3O[C@@H](N4C=NC5=C4N=CN=C5N)[C@H](OP(=O)([O-])[O-])[C@@H]3O)[C@@H](O)[C@H]2O)=C1
Status: preliminary, chemically balanced.

Enzymes curated in Swiss-Prot (3 proteins, 3 organisms):
- Homo sapiens (Human): DECR1, 2,4-dienoyl-CoA reductase [(3E)-enoyl-CoA-producing], mitochondrial (Q16698; physiological direction left-to-right; curator inference; PMID:15531764, PMID:26474213)
- Mus musculus (Mouse): Decr1, 2,4-dienoyl-CoA reductase [(3E)-enoyl-CoA-producing], mitochondrial (Q9CQ62; physiological direction left-to-right; by similarity)
- Rattus norvegicus (Rat): Decr1, 2,4-dienoyl-CoA reductase [(3E)-enoyl-CoA-producing], mitochondrial (Q64591; physiological direction left-to-right; by similarity)

Literature: PMID:10760462, PMID:26474213, PMID:35951481

These participants make up RHEA:84755: (2E,4Z,7Z,10Z,13Z)-hexadecapentaenoyl-CoA + NADPH + H(+) = (3E,7Z,10Z,13Z)-hexadecatetraenoyl-CoA + NADP(+)
Comment: Inferred from experimental evidence in parent RHEA:61892.
Specific form of: a (2E,4Z)-dienoyl-CoA + NADPH + H(+) = a 4,5-saturated-(3E)-enoyl-CoA + NADP(+) (RHEA:61892)
